Organism: Chlorobium phaeobacteroides (strain BS1)

Sub-pathway: 1,4-dihydroxy-2-naphthoate from chorismate
Step 2 of 7: 2-succinyl-5-enolpyruvyl-6-hydroxy-3-cyclohexene-1-carboxylate synthase, gene menD (Cphamn1_2075), UniProt B3EMZ5, EC 2.2.1.9
  isochorismate + 2-oxoglutarate + H(+) = 5-enolpyruvoyl-6-hydroxy-2-succinyl-cyclohex-3-ene-1-carboxylate + CO2 [RHEA:25593]
  Cofactors: Mg(2+), Mn(2+), thiamine diphosphate
  Evidence for the pathway: by sequence model

Pathway: 1,4-dihydroxy-2-naphthoate biosynthesis (quinol/quinone metabolism) in Chlorobium phaeobacteroides (strain BS1).
